SynGO synapse annotation of Hnrnpk
Organism: Rattus norvegicus
Type: Gene Ontology causal activity model
Rationale: The mEPSC frequency is reduced upon hnRNP K silencing, indicating reduced pre-synaptic transmission. Note that the dendritic length, the number of dentiric branches and the number of spines is also affected.. Experimental description: All experiments were performed on dissociated hippocampal neurons prepared from **rat embryos**
Gene products: Hnrnpk

Annotated activities:
1. activity of Hnrnpk [PMID 24990929]
   part of: regulation of postsynapse organization (occurs in glutamatergic synapse (part of hippocampal formation)) [PMID 24990929]